(1,4)-β-D-xylan degradation

Organism: Arabidopsis thaliana
Source: AraCyc PMN 17

Identifier: PWY-6717
Pathway class: Glycan Pathways; Xylan Degradation
Linked pathways: xylan -> xylan biosynthesis
References: PMID 17615411, 15181203, 9118232, 15944805, 21120468

Summary:
Supporting evidence for this pathway in Arabidopsis thaliana col: Enzyme(s) that catalyzes one or more of the key reactions in this pathway were predicted in Arabidopsis thaliana col. Summary from MetaCyc: Xylan is found in the cell walls of plants and some green and red algae, and is the major constituent of hemicellulose. The most common type of xylan is by far a (1→4)-β-D-xylan, a linear polymer of β-D-xylopyranose residues linked by (1→4) glycosidic bonds. This polysaccharide backbone is often decorated by additional sugars, forming complex polymers such as arabinoxylan and glucuronoxylan. Arabinoxylans have been identified in wheat, rye, barley, oat, rice, and sorghum, as well as in some less common plants, including pangola grass, bamboo shoots and rye grass. Glucuronoxylans and glucuronoarabinoxylans are located mainly in the secondary wall and function as an adhesive by forming covalent and non-covalent bonds with lignin, cellulose, and other polymers essential to the integrity of the cell wall. Angiosperm (hardwood) glucuronoxylans also have a high rate of substitution (70–80%) by acetyl groups, at position 2 and/or 3 of the β-D-xylopyranosyl. The degradation of cell wall is immensely important in industrial production as a supplement in animal feed, food and beverages, textiles, bleaching and production of biofuels. The main enzymes involved in xylan degradation are the xylanases. These enzymes are produced mainly by microorganisms that break down plant cell walls, but are also present in marine algae, protozoans, crustaceans, insects, snails and seeds of land plants [PMID 9118232]. The principle source of xylanases for the industry are filamentous fungi, since they secrete these enzymes into the medium and their xylanase levels are very high [PMID 15944805]. In recent years there has been a focus on xylanases from extremophiles that can withstand high temperatures and extreme pH found during industrial processes [PMID 21120468]. Due to the complex structure of xylan polymers, degradation requires a number of different types of enzymes working in tandem. These include endoxylanases (EC 3.2.1.8, endo-1,4-β-xylanase; EC 3.2.1.136, glucuronoarabinoxylan endo-1,4-β-xylanase), β-xylosidases (EC 3.2.1.156, oligosaccharide reducing-end xylanase; EC 3.2.1.37, xylan 1,4-β-xylosidase), ferulate esterases (EC 3.1.1.73), acetylxylan esterases (EC 3.1.1.72), α-glucuronidases (EC 3.2.1.139), arabinases (EC 3.2.1.99 and arabinofuranosidases (EC 3.2.1.55).

Reaction steps:
1. a (1→4)-β-D-xylan + n H2O => n (1->4)-β-D-xylan oligosaccharide (EC 3.2.1, 3.2.1, 3.2.1.8, 3.2.1; 3.2.1.8-RXN)
   enzyme: enzyme, encoded by AT4G38300, AT4G38650, AT4G33860, AT4G33810, AT4G33840, AT4G33820, AT1G10050, AT4G22495, AT4G33830, AT4G22475
   enzyme: endo-1,4-beta-xylanase, encoded by XYN1 (AT1G58370), AT4G08160, AT2G14690
2. a (1->4)-β-D-xylan oligosaccharide + n H2O => n β-D-xylopyranose (EC 3.2.1.37; 3.2.1.37-RXN)
   enzyme: xylan 1,4-beta-xylosidase, encoded by AT3G19620, AT1G68560, AT5G64570, AT5G47000, AT3G45940, AT1G02640, AT1G78060, AT5G10560, AT3G62710, ARAF1 (AT3G10740), AT3G14050
   enzyme: Beta-D-xylosidase 1, encoded by AT5G49360

Genes (25): AT4G38300, RXF12, AT4G38650, AT4G33860, AT4G33810, AT4G33840, AT4G33820, AT1G10050, AT4G22495, AT4G33830, AT4G08160, AT4G22475, AT2G14690, AT3G19620, BXL1, XYL1, XYL4, AT5G47000, AT3G45940, BXL2, AT1G78060, AT5G10560, AT3G62710, ASD1, RSH2
